# L-lactate permease (lldP, b3603, UniProt P33231)

Organism: Escherichia coli K-12 MG1655
Location: Cell inner membrane; Multi-pass membrane protein
General function: Involved in lactate transmembrane transporter activity
Specific function: Transports L-lactate across the membrane. Can also transport D-lactate and glycolate. Seems to be driven by a proton motive force

## Metabolites
D-Lactic acid; Glycolic acid; Hydrogen ion; L-Lactic acid

## Gene Ontology
Function: carboxylic acid transmembrane transporter activity; lactate transmembrane transporter activity; monocarboxylic acid transmembrane transporter activity; organic acid transmembrane transporter activity; substrate-specific transmembrane transporter activity; transmembrane transporter activity; transporter activity
Process: anion transport; establishment of localization; ion transport; lactate transport; organic anion transport; transport

## References
PMID 9278503, PMID 15919996, PMID 8407843, PMID 16738553, PMID 11785976, PMID 11283302, PMID 8041620